A biochemical reaction

[Equation]
1,8-Cineole + [Reduced NADPH---hemoprotein reductase] + Oxygen <=> 2-exo-Hydroxy-1,8-cineole + [Oxidized NADPH---hemoprotein reductase] + H2O

[Compounds]
H2O (C00001, H2O)
Oxygen (C00007, O2)
[Reduced NADPH---hemoprotein reductase] (C03024)
[Oxidized NADPH---hemoprotein reductase] (C03161)
1,8-Cineole (C09844, C10H18O)
2-exo-Hydroxy-1,8-cineole (C20326, C10H18O2)

[Substrate-product pairs]
1,8-Cineole / 2-exo-Hydroxy-1,8-cineole (RC01218)

This reaction is 1,8-cineole,[reduced NADPH---hemoprotein reductase]:oxygen oxidoreductase (2-exo-hydroxylating).
KEGG reaction R10076

[Enzymes]
1,8-cineole 2-exo-monooxygenase (EC 1.14.14.56)
Transferred to 1.14.14.56 (EC 1.14.13.157)

[Cross-references]
RHEA: 32898
